Organism: Homo sapiens

Regulation collected from pathway and interaction resources:
1. AR (Androgen receptor) regulates transcription of [this gene product] [HTRIdb; PMID 20610535]
2. Binding partners, no direction known: CREB1 [KEGG]; FOS [KEGG]; NFATC1 [KEGG]

Intercellular roles and location: ecm, extracellular, intracellular

Target: CTSO
Identifier: P43234
Protein name: Cathepsin O